ATP-binding cassette, subfamily G (WHITE), member 2, PDR
KEGG ortholog K08711
Symbol: PDR, CDR1

## Pathways
ABC transporters (map02010)

## Functional classification
KEGG Orthology (KO) > Brite Hierarchies > Protein families: signaling and cellular processes > Transporters
Transporters > ABC transporters, eukaryotic type > ABCG (White) subfamily > ABCG2, 3 subgroups

## Genes in model organisms
Saccharomyces cerevisiae (budding yeast): PDR15, PDR5, PDR10
Arabidopsis thaliana (thale cress): ABCG35, ABCG40, PEN3, ABCG39, ABCG32, ABCG31, ABCG34, ABCG33, ABCG29, ABCG38, ABCG37, ABCG41, ABCG30, ABCG42, ABCG43
Schizosaccharomyces pombe (fission yeast): bfr1
Oryza sativa japonica (Japanese rice): 107276397, 124403964, 136354743, 136355022, 136355338, 4323865, 4324722, ABCG32, ABCG35, ABCG36, ABCG37, ABCG39, ABCG42, ABCG43, ABCG44, ABCG45, 4348271, ABCG48, ABCG50, 9268322, 9268454, 9268937, ABCG53

## Cross-references
TC: 3.A.1.205

## References
Prasad R et al. Molecular cloning and characterization of a novel gene of Candida albicans, CDR1, conferring multiple resistance to drugs and antifungals. Curr Genet 27:320-9 (1995) PMID:7614555
